hsa-miR-519e-3p
Mus musculus, miRTarBase

Content: experimentally tested microRNA to target interactions; genes are those of the organism named

Weak evidence from HITS-CLIP聽, PMID 24038734 (1):
Piwil2
